Curated chemical-gene interactions, Comparative Toxicogenomics Database
Organism: Mus musculus

Interactions in context:
- EPO protein inhibits the reaction [[GCH1 gene mutant form results in increased oxidation of the compound] which results in increased chemical synthesis of 7,8-dihydrobiopterin] (PMID 25490417)
- EPO protein inhibits the reaction [HPH1 gene mutant form results in increased oxidation of the compound] (PMID 25041251)
- EPO protein inhibits the reaction [[NOS3 protein co-treated with the compound deficiency] results in increased chemical synthesis of Superoxides] (PMID 25490417)
- EPO protein results in increased abundance of the compound (PMID 25490417)
- GCH1 gene mutant form results in increased oxidation of and results in decreased abundance of the compound (PMID 25490417)
- [GCH1 gene mutant form results in increased oxidation of the compound] which results in increased chemical synthesis of 7,8-dihydrobiopterin (PMID 25490417)
- GCH1 protein affects the abundance of the compound (PMID 21963838)
- [Resveratrol results in increased expression of GCH1 mRNA] which results in increased abundance of the compound (PMID 20610621)
- [gulonolactone co-treated with GULO protein] results in increased abundance of the compound (PMID 16737683)
- HPH1 gene mutant form results in decreased abundance of the compound (PMID 22784235)
- HPH1 gene mutant form results in increased oxidation of the compound (PMID 25041251)
- [NOS3 protein co-treated with the compound deficiency] results in increased chemical synthesis of Superoxides (PMID 25490417)

Effects on cell and tissue processes:
- the compound deficiency results in increased positive regulation of hydrogen peroxide biosynthetic process, in Aorta (PMID 25490417)
- EPO protein inhibits the reaction [[NOS3 protein co-treated with the compound deficiency] results in increased positive regulation of superoxide anion generation], in Aorta (PMID 25490417)
- [NOS3 protein co-treated with the compound deficiency] results in increased positive regulation of superoxide anion generation, in Aorta (PMID 25490417)
- the compound deficiency results in increased positive regulation of superoxide anion generation, in Aorta (PMID 25490417)
- the compound inhibits the reaction [HPH1 gene mutant form results in increased superoxide anion generation], in Cerebral Cortex, Microvessels (PMID 22784235)

Compound: sapropterin (MeSH C003402)
